MNXR155530: Diacylglycerol acylhydrolase (14:0/16:0)

Reaction: hexadecanoate (MNXM108) + 1-acylglycerol (14:0) (MNXM1093332) = 1,2-Diacyl-sn-glycerol(14:0/16:0) (MNXM1091498) + H2O (WATER)
Not balanced or not checked.
Compounds:
- hexadecanoate (MNXM108; chebi:7896), C16H31O2, charge -1, SMILES CCCCCCCCCCCCCCCC(=O)[O-]
- 1-acylglycerol (14:0) (MNXM1093332; biggM:mag140)
- 1,2-Diacyl-sn-glycerol(14:0/16:0) (MNXM1091498; biggM:12dgr140160)
- H2O (WATER; mnx:WATER), H2O, charge 0, SMILES [H]O[H]

The same reaction in each source database:
- BiGG DAGAH_MYRS_PALM_c (Diacylglycerol acylhydrolase (14:0/16:0)): H+ + Hexadecanoate (n-C16:0) + 1-acylglycerol (14:0) = H2O H2O + 1,2-Diacyl-sn-glycerol(14:0/16:0)
